Pathway figure: Endothelium as initiator and target of type I IFN responses
Paper: Endothelial type I interferon response and brain diseases: identifying STING as a therapeutic target. Nádia Duarte, et al. Front Cell Dev Biol. 2023;11(12):1249235. PMC10542901, F1
Text mining of the figure suggests these Homo sapiens genes: STAT1, STAT2, IRF9, CGAS, TNF, IRF3, IRF1, TBK1, CXCL10, CAT

Caption: The endothelium as initiator and target of type I IFN responses. (A) Viruses and Plasmodium-infected erythrocytes (IE), neutrophil extracellular traps (NETs) and cytokines such as TNF released by monocytes trigger type I IFN in the endothelium. STING activation is a main pathway of IFNα/β gene transcription induction in the endothelium. Cellular stress produced by infection or TNF causes leaky mitochondrial DNA that binds cGAS and generates 2′3′-cGAMP, which activates STING (1). Extracellular particles (EPs) derived from IE (2), as well as defects in STING trafficking across endoplasmatic reticulum, Golgi and lysosomal compartments (3) also activate the STING pathway. STING recruits TBK1 in the Golgi, which phosphorylates IRF3 and induces IFNβ transcription (4). TNFR signaling induces IFNβ through IRF1, in cooperation with other TNF-activated transcription factors, NF-κB and AP1 (5). (B) Paracrine IFNAR1 signaling induction by endothelial secreted IFNα/β activates the phosphorylated STAT1/STAT2 dimer with IRF9 complex that migrates to the nucleus and directs ISGs expression (1). Type I IFN signaling induces immunoproteasome activation (2) and promotes MHC class I antigen presentation (3). Immunoproteasome activation inhibits the Wnt/β-catenin signaling pathway (4), which is associated with downregulation of tight junction components (5). On the other hand, type I IFN signaling induces CXCL10 secretion (6), leading to leukocyte recruitment to the endothelium, namely, CD4+ and CD8+ T cells. Activation of CD8+T cytotoxic cells through interaction with MHC class I peptide complexes on the endothelium layer combined with decrease of tight junction proteins contribute to loss of endothelial barrier function (7).
